2,3,7,8-tetrachlorodibenzofuran
Fundulus heteroclitus, Comparative Toxicogenomics Database, MeSH C014211

2,3,7,8-tetrachlorodibenzofuran results in increased expression of mRNA:
- CYP1A1 (PMID 11222875)

Interactions in context:
- 2,3,7,8-tetrachlorodibenzofuran results in increased expression of and results in increased activity of CYP1A1 protein (PMID 11222875)
